A compound

[Properties]
- Formula: C63H122N2O21P
- Exact mass: 1273.8278
- Mol weight: 1274.6173

[Classification]
- Lipids > SP  Sphingolipids > SP08 Amphoteric glycosphingolipids

Name of this compound: Cholinephosphorylmannosylneogalabiaosylceramide
KEGG compound C13937
Also called: PGL3a

[Cross-references]
- PubChem: 854181
- ChEBI: 34635
- 3DMET: B04613
- NIKKAJI: J2.787.807E
